A KEGG ortholog group

Reactions catalysed:
  Nickel-sirohydrochlorin + 2 ATP + 2 L-Glutamine + 2 H2O <=> Nickel-sirohydrochlorin a,c-diamide + 2 ADP + 2 L-Glutamate + 2 Orthophosphate (R11627)

Pathways:
  Porphyrin metabolism (map00860)
  Metabolic pathways (map01100)
  Biosynthesis of secondary metabolites (map01110)
  Microbial metabolism in diverse environments (map01120)
  Biosynthesis of cofactors (map01240)

Modules:
  Coenzyme F430 biosynthesis, sirohydrochlorin => coenzyme F430 (M00836)

Functional classification:
  Enzymes > 6. Ligases > 6.3  Forming carbon-nitrogen bonds > 6.3.5  Carbon-nitrogen ligases with glutamine as amido-N-donor > 6.3.5.12  this ortholog

Name of this ortholog: Ni-sirohydrochlorin a,c-diamide synthase
KEGG ortholog K22012
Symbol: cfbB
EC: 6.3.5.12

Cross-references:
  COG: COG1797

References:
  Zheng K et al. The biosynthetic pathway of coenzyme F430 in methanogenic and methanotrophic archaea. Science 354:339-342 (2016) doi:10.1126/science.aag2947
